Possible Homo sapiens genes, matched automatically to the figure's text: APC, CD28, CD80, CD86

Caption: PD-1 in T-cell activation, exhaustion and effector function.Notes: (A) T-cells are activated via (1) binding of MHC plus peptide on an APC to the TCR and then (2) binding of APC CD80/86 to T-cell CD28. In patients with cancer, tumor cells can also serve as APCs. Upon T-cell activation, PD-1 expression is induced. (B) In situations of chronic infection or persistent stimulation, PD-L1 signals through T-cell PD-1 to “turn off” T-cells in order to minimize damage to healthy tissue. Tumor cells can upregulate PD-L1 in order to “turn off” T-cells that might destroy them. (C) Blocking the PD-1/PD-L1 signaling pathway allows T-cells to maintain their effector functions. In patients with cancer, activated tumor-specific T-cells can kill tumor cells and secrete cytokines that activate/recruit other immune cells to participate in the antitumor response. Reproduced under Creative Commons Attribution License (CC BY), from McDermott DF, Atkins MB. PD-1 as a potential target in cancer therapy. Cancer Med. 2013;2(5):662–673. © 2013 The Authors. Cancer Medicine published by John Wiley.Abbreviations: APC, antigen-presenting cell; IFN-γ, interferon gamma; MHC, major histocompatibility complex; PD-1, programmed death-1; PD-L1, PD ligand 1; TCR, T-cell receptor.
Paper: Review of checkpoint immunotherapy for the management of non-small cell lung cancer. Shine Raju, et al. Immunotargets Ther. 2018;7:63-75. PMC6074780, Figure 1
Pathway figure: PD-1 in T-cell activation, exhaustion and effector function.Notes: (A) T-cells are activated via (1) binding of MHC plus peptide on an APC to the TCR and then (2) binding of APC CD80/86 to T-cell CD28
